# (E)-1-(Glutathione-S-yl)-omega-(methylthio)alkylhydroximate
KEGG compound C21539
Also called: S-[(1E)-1-(Hydroxyimino)-omega-(methylsulfanyl)alkyl]-L-glutathione

## Properties
- Formula: C14H24N4O7S2(CH2)n

## Reactions
- omega-(Methylthio)-(E)-alkanal oxime + [Reduced NADPH---hemoprotein reductase] + Glutathione + Oxygen <=> (E)-1-(Glutathione-S-yl)-omega-(methylthio)alkylhydroximate + [Oxidized NADPH---hemoprotein reductase] + 2 H2O (R11650, EC 1.14.14.43)
- 1-aci-Nitro-omega-(methylthio)alkane + Glutathione <=> (E)-1-(Glutathione-S-yl)-omega-(methylthio)alkylhydroximate + H2O (R11652, EC 1.14.14.43)
- (E)-1-(Glutathione-S-yl)-omega-(methylthio)alkylhydroximate + H2O <=> (E)-1-(L-Cysteinylglycine-S-yl)-N-hydroxy-omega-(methylsulfanyl)alkane-1-imine + L-Glutamate (R11792, EC 3.4.19.16)

## Comment
- Generic compound in reaction hierarchy

## Cross-references
- PubChem: 336445177
